2,3,6,2',3',6'-hexachlorobiphenyl
Oryctolagus cuniculus, Comparative Toxicogenomics Database, MeSH C010498

2,3,6,2',3',6'-hexachlorobiphenyl results in increased activity of protein:
- RYR1 (PMID 16411661)
